Huwe1: innate immunity interactions
Curated in InnateDB. Organism: Mus musculus.

- Eed interacts with Huwe1 (physical association). coimmunoprecipitation, stem cell, embryo, PMID 24457600; affinity chromatography technology, PMID 24457600